Glutathione metabolism in Trichophyton mentagrophytes (strain ATCC MYA-4681 / CBS 112371) (Arthroderma benhamiae)

Class: Sulfur metabolism

Member: Glutathione hydrolase proenzyme, gene ARB_02921, UniProt D4B387, EC 3.4.19.13, 2.3.2.2, 3.4.19.14
  an N-terminal (5-L-glutamyl)-[peptide] + an alpha-amino acid = 5-L-glutamyl amino acid + an N-terminal L-alpha-aminoacyl-[peptide] [RHEA:23904]
  glutathione + H2O = L-cysteinylglycine + L-glutamate [RHEA:28807]
  an S-substituted glutathione + H2O = an S-substituted L-cysteinylglycine + L-glutamate [RHEA:59468]
  leukotriene C4 + H2O = leukotriene D4 + L-glutamate [RHEA:31563]
  Location: Secreted
  Evidence for the pathway: by similarity
